Organism: Pseudomonas aeruginosa PAO1
Location: Cytoplasmic
General function: cellular response to heat
Specific function: RNA binding, DNA binding, single-stranded RNA binding, ribosomal large subunit binding

Protein: probable heat shock protein (PA5195); also called yrfH